Pathway figure: Ferric-Superoxo Intermediate of the TxtE Nitration Pathway Resists Reduction, Facilitating Its Reaction with Nitric Oxide
Paper: The Ferric-Superoxo Intermediate of the TxtE Nitration Pathway Resists Reduction, Facilitating Its Reaction with Nitric Oxide. Christopher P. Martin, et al. Biochemistry. ;60(31):2436-2446. PMC8908706, F1

Caption: Reaction mechanism for canonical substrate (Sub) hydroxylation by CYPs (left cycle) and the minimal mechanism for nitration by the CYP homologue TxtE (right cycle).
